Regulon: Spro_3719 regulon
Species: Erwinia carotovora subsp. atroseptica SCRI1043
Database: RegPrecise 3
Regulator family: GntR/MocR
Regulator locus tag: ECA2654, ECA3744
Regulog: Spro_3719 - Enterobacteriales
Regulator type: Transcription factor
Size: 2 genes in 2 operons
Method: comparative genomics reconstruction; positions are relative to the first gene's start codon

Regulated operons:
Operon PF02627
  Site: TTATGGCCCAGT-(12)-TCTTGGAGCTTG-(3)-GATAGGCCAAGA at -155 (score 10)
  PF02627 (ECA2655): Carboxymuconolactone decarboxylase
Operon PF00583
  Site: TTATGTCCCATT-(12)-TCTTGCACCTTT-(2)-TATGGGTCATGA at -88 (score 12.1)
  PF00583 (ECA3743): GCN5-related N-acetyltransferase
